Ligand: 4-AMBA
Type: synthetic organic

Targets:
1. Peptide transporter 1 [SLC15A1] (inhibitor, inhibition, non-selective; pKi 2.3; human; PMID 15930458, 9882198, 19789362)
2. Peptide transporter 2 [SLC15A2] (inhibitor, inhibition; pKi 2.5; human; PMID 16868651, 11751927)